Organism: Koribacter versatilis (strain Ellin345)

Sub-pathway: D-xylulose 5-phosphate from L-arabinose (bacterial route)
Step 1 of 3: L-arabinose isomerase, gene araA (Acid345_0326), UniProt Q1IUW9, EC 5.3.1.4
  beta-L-arabinopyranose = L-ribulose [RHEA:14821]
  Cofactors: Mn(2+)
  Function: Catalyzes the conversion of L-arabinose to L-ribulose.
  Evidence for the pathway: by sequence model

Pathway: L-arabinose degradation via L-ribulose (carbohydrate degradation) in Koribacter versatilis (strain Ellin345).
